Hydrolysis: reactions of human microbiome metabolites

Source: MiMeDB, the Microbial Metabolites Database

Reactions (main precursor => main product)
PC(20:0/20:4(5Z,8Z,11Z,14Z)) => Arachidic acid; enzyme: cGAMP-activated phospholipase; found in 3 microbes, among them Escherichia coli, Vibrio cholerae; source RHEA
PC(20:0/20:4(8Z,11Z,14Z,17Z)) => Arachidic acid; enzyme: cGAMP-activated phospholipase; found in 3 microbes, among them Escherichia coli, Vibrio cholerae; source RHEA
PC(20:0/20:5(5Z,8Z,11Z,14Z,17Z)) => Arachidic acid; enzyme: cGAMP-activated phospholipase; found in 3 microbes, among them Escherichia coli, Vibrio cholerae; source RHEA
PC(20:0/22:1(13Z)) => Arachidic acid; enzyme: cGAMP-activated phospholipase; found in 3 microbes, among them Escherichia coli, Vibrio cholerae; source RHEA
PC(20:0/22:2(13Z,16Z)) => Arachidic acid; enzyme: cGAMP-activated phospholipase; found in 3 microbes, among them Escherichia coli, Vibrio cholerae; source RHEA
PC(20:0/22:4(7Z,10Z,13Z,16Z)) => Arachidic acid; enzyme: cGAMP-activated phospholipase; found in 3 microbes, among them Escherichia coli, Vibrio cholerae; source RHEA
PC(15:0/15:0) => Pentadecanoic acid; enzyme: cGAMP-activated phospholipase; found in 3 microbes, among them Escherichia coli, Vibrio cholerae; source RHEA
PC(15:0/15:1(11Z)) => Pentadecanoic acid; enzyme: cGAMP-activated phospholipase; found in 3 microbes, among them Escherichia coli, Vibrio cholerae; source RHEA
PC(15:0/15:1(9Z)) => Pentadecanoic acid; enzyme: cGAMP-activated phospholipase; found in 3 microbes, among them Escherichia coli, Vibrio cholerae; source RHEA
PC(15:0/16:0) => Pentadecanoic acid; enzyme: cGAMP-activated phospholipase; found in 3 microbes, among them Escherichia coli, Vibrio cholerae; source RHEA
PC(15:0/16:1(11Z)) => Pentadecanoic acid; enzyme: cGAMP-activated phospholipase; found in 3 microbes, among them Escherichia coli, Vibrio cholerae; source RHEA
PC(15:0/16:1(9Z)) => Pentadecanoic acid; enzyme: cGAMP-activated phospholipase; found in 3 microbes, among them Escherichia coli, Vibrio cholerae; source RHEA
PC(15:0/18:1(11Z)) => Pentadecanoic acid; enzyme: cGAMP-activated phospholipase; found in 3 microbes, among them Escherichia coli, Vibrio cholerae; source RHEA
PC(15:0/18:1(9Z)) => Pentadecanoic acid; enzyme: cGAMP-activated phospholipase; found in 3 microbes, among them Escherichia coli, Vibrio cholerae; source RHEA
PC(15:0/18:2(9Z,12Z)) => Pentadecanoic acid; enzyme: cGAMP-activated phospholipase; found in 3 microbes, among them Escherichia coli, Vibrio cholerae; source RHEA
PC(15:0/20:1(11Z)) => Pentadecanoic acid; enzyme: cGAMP-activated phospholipase; found in 3 microbes, among them Escherichia coli, Vibrio cholerae; source RHEA
PC(15:0/20:1(13Z)) => Pentadecanoic acid; enzyme: cGAMP-activated phospholipase; found in 3 microbes, among them Escherichia coli, Vibrio cholerae; source RHEA
PC(18:3(6Z,9Z,12Z)/16:0) => gamma-Linolenic acid; enzyme: cGAMP-activated phospholipase; found in 3 microbes, among them Escherichia coli, Vibrio cholerae; source RHEA
PC(18:3(6Z,9Z,12Z)/16:1(9Z)) => gamma-Linolenic acid; enzyme: cGAMP-activated phospholipase; found in 3 microbes, among them Escherichia coli, Vibrio cholerae; source RHEA
PC(18:3(6Z,9Z,12Z)/18:0) => gamma-Linolenic acid; enzyme: cGAMP-activated phospholipase; found in 3 microbes, among them Escherichia coli, Vibrio cholerae; source RHEA
PC(18:3(6Z,9Z,12Z)/18:1(11Z)) => gamma-Linolenic acid; enzyme: cGAMP-activated phospholipase; found in 3 microbes, among them Escherichia coli, Vibrio cholerae; source RHEA
PC(18:3(6Z,9Z,12Z)/18:1(9Z)) => gamma-Linolenic acid; enzyme: cGAMP-activated phospholipase; found in 3 microbes, among them Escherichia coli, Vibrio cholerae; source RHEA
PC(18:3(6Z,9Z,12Z)/18:2(9Z,12Z)) => gamma-Linolenic acid; enzyme: cGAMP-activated phospholipase; found in 3 microbes, among them Escherichia coli, Vibrio cholerae; source RHEA
PC(18:3(6Z,9Z,12Z)/18:3(6Z,9Z,12Z)) => gamma-Linolenic acid; enzyme: cGAMP-activated phospholipase; found in 3 microbes, among them Escherichia coli, Vibrio cholerae; source RHEA
PC(18:3(6Z,9Z,12Z)/18:3(9Z,12Z,15Z)) => gamma-Linolenic acid; enzyme: cGAMP-activated phospholipase; found in 3 microbes, among them Escherichia coli, Vibrio cholerae; source RHEA
PC(18:3(6Z,9Z,12Z)/20:1(11Z)) => gamma-Linolenic acid; enzyme: cGAMP-activated phospholipase; found in 3 microbes, among them Escherichia coli, Vibrio cholerae; source RHEA
PC(18:3(6Z,9Z,12Z)/20:2(11Z,14Z)) => gamma-Linolenic acid; enzyme: cGAMP-activated phospholipase; found in 3 microbes, among them Escherichia coli, Vibrio cholerae; source RHEA
PC(18:3(6Z,9Z,12Z)/20:3(5Z,8Z,11Z)) => gamma-Linolenic acid; enzyme: cGAMP-activated phospholipase; found in 3 microbes, among them Escherichia coli, Vibrio cholerae; source RHEA
PC(18:3(6Z,9Z,12Z)/20:3(8Z,11Z,14Z)) => gamma-Linolenic acid; enzyme: cGAMP-activated phospholipase; found in 3 microbes, among them Escherichia coli, Vibrio cholerae; source RHEA
PC(18:3(6Z,9Z,12Z)/22:0) => gamma-Linolenic acid; enzyme: cGAMP-activated phospholipase; found in 3 microbes, among them Escherichia coli, Vibrio cholerae; source RHEA
PC(18:3(6Z,9Z,12Z)/22:1(13Z)) => gamma-Linolenic acid; enzyme: cGAMP-activated phospholipase; found in 3 microbes, among them Escherichia coli, Vibrio cholerae; source RHEA
PC(18:3(6Z,9Z,12Z)/22:2(13Z,16Z)) => gamma-Linolenic acid; enzyme: cGAMP-activated phospholipase; found in 3 microbes, among them Escherichia coli, Vibrio cholerae; source RHEA
PC(18:3(6Z,9Z,12Z)/24:1(15Z)) => gamma-Linolenic acid; enzyme: cGAMP-activated phospholipase; found in 3 microbes, among them Escherichia coli, Vibrio cholerae; source RHEA
PC(18:3(6Z,9Z,12Z)/20:0) => gamma-Linolenic acid; enzyme: cGAMP-activated phospholipase; found in 3 microbes, among them Escherichia coli, Vibrio cholerae; source RHEA
PC(20:5(5Z,8Z,11Z,14Z,17Z)/16:0) => Eicosapentaenoic acid; enzyme: cGAMP-activated phospholipase; found in 3 microbes, among them Escherichia coli, Vibrio cholerae; source RHEA
PC(20:5(5Z,8Z,11Z,14Z,17Z)/16:1(9Z)) => Eicosapentaenoic acid; enzyme: cGAMP-activated phospholipase; found in 3 microbes, among them Escherichia coli, Vibrio cholerae; source RHEA
PC(20:5(5Z,8Z,11Z,14Z,17Z)/18:1(11Z)) => Eicosapentaenoic acid; enzyme: cGAMP-activated phospholipase; found in 3 microbes, among them Escherichia coli, Vibrio cholerae; source RHEA
PC(20:5(5Z,8Z,11Z,14Z,17Z)/18:1(9Z)) => Eicosapentaenoic acid; enzyme: cGAMP-activated phospholipase; found in 3 microbes, among them Escherichia coli, Vibrio cholerae; source RHEA
PC(20:5(5Z,8Z,11Z,14Z,17Z)/20:0) => Eicosapentaenoic acid; enzyme: cGAMP-activated phospholipase; found in 3 microbes, among them Escherichia coli, Vibrio cholerae; source RHEA
PC(14:1(9Z)/14:0) => Myristoleic acid; enzyme: cGAMP-activated phospholipase; found in 3 microbes, among them Escherichia coli, Vibrio cholerae; source RHEA
PC(14:1(9Z)/14:1(11Z)) => Myristoleic acid; enzyme: cGAMP-activated phospholipase; found in 3 microbes, among them Escherichia coli, Vibrio cholerae; source RHEA
PC(14:1(9Z)/14:1(9Z)) => Myristoleic acid; enzyme: cGAMP-activated phospholipase; found in 3 microbes, among them Escherichia coli, Vibrio cholerae; source RHEA
PC(14:1(9Z)/20:2(11Z,14Z)) => Myristoleic acid; enzyme: cGAMP-activated phospholipase; found in 3 microbes, among them Escherichia coli, Vibrio cholerae; source RHEA
PC(14:1(9Z)/20:3(5Z,8Z,11Z)) => Myristoleic acid; enzyme: cGAMP-activated phospholipase; found in 3 microbes, among them Escherichia coli, Vibrio cholerae; source RHEA
PC(14:1(9Z)/20:3(8Z,11Z,14Z)) => Myristoleic acid; enzyme: cGAMP-activated phospholipase; found in 3 microbes, among them Escherichia coli, Vibrio cholerae; source RHEA
PC(14:1(9Z)/22:1(13Z)) => Myristoleic acid; enzyme: cGAMP-activated phospholipase; found in 3 microbes, among them Escherichia coli, Vibrio cholerae; source RHEA
PC(14:1(9Z)/22:2(13Z,16Z)) => Myristoleic acid; enzyme: cGAMP-activated phospholipase; found in 3 microbes, among them Escherichia coli, Vibrio cholerae; source RHEA
PC(14:1(9Z)/22:4(7Z,10Z,13Z,16Z)) => Myristoleic acid; enzyme: cGAMP-activated phospholipase; found in 3 microbes, among them Escherichia coli, Vibrio cholerae; source RHEA
PC(14:1(9Z)/22:5(4Z,7Z,10Z,13Z,16Z)) => Myristoleic acid; enzyme: cGAMP-activated phospholipase; found in 3 microbes, among them Escherichia coli, Vibrio cholerae; source RHEA
PC(14:1(9Z)/22:5(7Z,10Z,13Z,16Z,19Z)) => Myristoleic acid; enzyme: cGAMP-activated phospholipase; found in 3 microbes, among them Escherichia coli, Vibrio cholerae; source RHEA
PC(14:1(9Z)/15:0) => Myristoleic acid; enzyme: cGAMP-activated phospholipase; found in 3 microbes, among them Escherichia coli, Vibrio cholerae; source RHEA
PC(14:1(9Z)/15:1(11Z)) => Myristoleic acid; enzyme: cGAMP-activated phospholipase; found in 3 microbes, among them Escherichia coli, Vibrio cholerae; source RHEA
PC(14:1(9Z)/15:1(9Z)) => Myristoleic acid; enzyme: cGAMP-activated phospholipase; found in 3 microbes, among them Escherichia coli, Vibrio cholerae; source RHEA
PC(14:1(9Z)/16:0) => Myristoleic acid; enzyme: cGAMP-activated phospholipase; found in 3 microbes, among them Escherichia coli, Vibrio cholerae; source RHEA
PC(14:1(9Z)/16:1(11Z)) => Myristoleic acid; enzyme: cGAMP-activated phospholipase; found in 3 microbes, among them Escherichia coli, Vibrio cholerae; source RHEA
PC(14:1(9Z)/16:1(9Z)) => Myristoleic acid; enzyme: cGAMP-activated phospholipase; found in 3 microbes, among them Escherichia coli, Vibrio cholerae; source RHEA
PC(14:1(9Z)/18:0) => Myristoleic acid; enzyme: cGAMP-activated phospholipase; found in 3 microbes, among them Escherichia coli, Vibrio cholerae; source RHEA
PC(14:1(9Z)/18:1(11Z)) => Myristoleic acid; enzyme: cGAMP-activated phospholipase; found in 3 microbes, among them Escherichia coli, Vibrio cholerae; source RHEA
PC(14:1(9Z)/18:1(9Z)) => Myristoleic acid; enzyme: cGAMP-activated phospholipase; found in 3 microbes, among them Escherichia coli, Vibrio cholerae; source RHEA
PC(14:1(9Z)/20:0) => Myristoleic acid; enzyme: cGAMP-activated phospholipase; found in 3 microbes, among them Escherichia coli, Vibrio cholerae; source RHEA
PC(14:1(9Z)/20:1(11Z)) => Myristoleic acid; enzyme: cGAMP-activated phospholipase; found in 3 microbes, among them Escherichia coli, Vibrio cholerae; source RHEA
PC(14:1(9Z)/20:1(13Z)) => Myristoleic acid; enzyme: cGAMP-activated phospholipase; found in 3 microbes, among them Escherichia coli, Vibrio cholerae; source RHEA
PC(14:1(9Z)/22:0) => Myristoleic acid; enzyme: cGAMP-activated phospholipase; found in 3 microbes, among them Escherichia coli, Vibrio cholerae; source RHEA
PC(14:1(9Z)/22:1(11Z)) => Myristoleic acid; enzyme: cGAMP-activated phospholipase; found in 3 microbes, among them Escherichia coli, Vibrio cholerae; source RHEA
PC(14:1(9Z)/22:1(9Z)) => Myristoleic acid; enzyme: cGAMP-activated phospholipase; found in 3 microbes, among them Escherichia coli, Vibrio cholerae; source RHEA
PC(22:6(4Z,7Z,10Z,13Z,16Z,19Z)/14:0) => Docosahexaenoic acid; enzyme: cGAMP-activated phospholipase; found in 3 microbes, among them Escherichia coli, Vibrio cholerae; source RHEA
PC(20:1(11Z)/14:0) => 11Z-Eicosenoic acid; enzyme: cGAMP-activated phospholipase; found in 3 microbes, among them Escherichia coli, Vibrio cholerae; source RHEA
PC(20:1(11Z)/14:1(9Z)) => 11Z-Eicosenoic acid; enzyme: cGAMP-activated phospholipase; found in 3 microbes, among them Escherichia coli, Vibrio cholerae; source RHEA
PC(20:1(11Z)/16:0) => 11Z-Eicosenoic acid; enzyme: cGAMP-activated phospholipase; found in 3 microbes, among them Escherichia coli, Vibrio cholerae; source RHEA
PC(20:1(11Z)/16:1(9Z)) => 11Z-Eicosenoic acid; enzyme: cGAMP-activated phospholipase; found in 3 microbes, among them Escherichia coli, Vibrio cholerae; source RHEA
PC(20:1(11Z)/18:2(9Z,12Z)) => 11Z-Eicosenoic acid; enzyme: cGAMP-activated phospholipase; found in 3 microbes, among them Escherichia coli, Vibrio cholerae; source RHEA
PC(20:1(11Z)/18:3(6Z,9Z,12Z)) => 11Z-Eicosenoic acid; enzyme: cGAMP-activated phospholipase; found in 3 microbes, among them Escherichia coli, Vibrio cholerae; source RHEA
PC(20:1(11Z)/18:3(9Z,12Z,15Z)) => 11Z-Eicosenoic acid; enzyme: cGAMP-activated phospholipase; found in 3 microbes, among them Escherichia coli, Vibrio cholerae; source RHEA
PC(20:1(11Z)/18:4(6Z,9Z,12Z,15Z)) => 11Z-Eicosenoic acid; enzyme: cGAMP-activated phospholipase; found in 3 microbes, among them Escherichia coli, Vibrio cholerae; source RHEA
PC(20:1(11Z)/20:1(11Z)) => 11Z-Eicosenoic acid; enzyme: cGAMP-activated phospholipase; found in 3 microbes, among them Escherichia coli, Vibrio cholerae; source RHEA
PC(20:1(11Z)/20:2(11Z,14Z)) => 11Z-Eicosenoic acid; enzyme: cGAMP-activated phospholipase; found in 3 microbes, among them Escherichia coli, Vibrio cholerae; source RHEA
PC(20:1(11Z)/20:3(5Z,8Z,11Z)) => 11Z-Eicosenoic acid; enzyme: cGAMP-activated phospholipase; found in 3 microbes, among them Escherichia coli, Vibrio cholerae; source RHEA
PC(20:1(11Z)/20:3(8Z,11Z,14Z)) => 11Z-Eicosenoic acid; enzyme: cGAMP-activated phospholipase; found in 3 microbes, among them Escherichia coli, Vibrio cholerae; source RHEA
PC(20:1(11Z)/20:4(5Z,8Z,11Z,14Z)) => 11Z-Eicosenoic acid; enzyme: cGAMP-activated phospholipase; found in 3 microbes, among them Escherichia coli, Vibrio cholerae; source RHEA
PC(20:1(11Z)/20:4(8Z,11Z,14Z,17Z)) => 11Z-Eicosenoic acid; enzyme: cGAMP-activated phospholipase; found in 3 microbes, among them Escherichia coli, Vibrio cholerae; source RHEA